SQ 29548
Rattus norvegicus, Comparative Toxicogenomics Database, MeSH C045749

Interactions in context:
- SQ 29548 binds to and results in decreased activity of TBXA2R protein (PMID 15528449, 16524625, 17997380)
- [SQ 29548 binds to and results in decreased activity of TBXA2R protein] which results in decreased susceptibility to 15-Hydroxy-11 alpha,9 alpha-(epoxymethano)prosta-5,13-dienoic Acid (PMID 15834289)
- [SQ 29548 binds to and results in decreased activity of TBXA2R protein] which results in decreased susceptibility to Norepinephrine (PMID 15834289)

Effects on cell and tissue processes:
- [SQ 29548 binds to and results in decreased activity of TBXA2R protein] inhibits the reaction [Bradykinin results in increased vasoconstriction], in Arteries (PMID 2147865)
- SQ 29548 inhibits the reaction [8-isoprostaglandin E2 results in increased vasoconstriction], in Kidney (PMID 7878192)
- SQ 29548 inhibits the reaction [Norepinephrine results in increased vasoconstriction], in Mesenteric Arteries (PMID 17562850)
- SQ 29548 results in decreased vasoconstriction, in Mesenteric Arteries (PMID 17562850)
